Organisms with evidence: Arabidopsis thaliana, Prunus mume, Brassica napus
Source: MetaCyc

Reaction steps:
1. L-phenylalanine + oxygen + a reduced [NADPH-hemoprotein reductase] => N-hydroxy-L-phenylalanine + an oxidized [NADPH-hemoprotein reductase] + H2O + H+
   enzyme: phenylalanine N-monooxygenase [Arabidopsis thaliana], encoded by CYP79A2 (At5g05260)
   enzyme: phenylalanine N-monooxygenase [Prunus mume], encoded by CYP79D16 (A0A068Q7V0)
2. N-hydroxy-L-phenylalanine + oxygen + a reduced [NADPH-hemoprotein reductase] => N,N-dihydroxy-L-phenylalanine + an oxidized [NADPH-hemoprotein reductase] + H2O
   enzyme: N-hydroxy-L-phenylalanine N-monooxygenase [Arabidopsis thaliana], encoded by CYP79A2 (At5g05260)
   enzyme: N-hydroxy-L-phenylalanine N-monooxygenase [Prunus mume], encoded by CYP79D16 (A0A068Q7V0)
3. N,N-dihydroxy-L-phenylalanine + H+ => (E)-phenylacetaldehyde oxime + CO2 + H2O
   enzyme: N,N-dihydroxy-L-phenylalanine carboxy-lyase [Arabidopsis thaliana], encoded by CYP79A2 (At5g05260)
   enzyme: N,N-dihydroxy-L-phenylalanine carboxy-lyase [Prunus mume], encoded by CYP79D16 (A0A068Q7V0)
4. (E)-phenylacetaldehyde oxime + oxygen + a reduced [NADPH-hemoprotein reductase] => 1-aci-nitro-2-phenylethane + an oxidized [NADPH-hemoprotein reductase] + H2O (EC 1.-.-.-)
   enzyme: CYP83B1 monooxygenase [Arabidopsis thaliana], encoded by CYP83B1 (At4g31500)
5. 1-aci-nitro-2-phenylethane + glutathione => (Z)-1-(glutathion-S-yl)-N-hydroxy-2-phenylethan-1-imine + H2O (spontaneous)
   enzyme: Cytochrome P450 83B1 [Arabidopsis thaliana], encoded by CYP83B1 (At4g31500)
6. (Z)-1-(glutathion-S-yl)-N-hydroxy-2-phenylethan-1-imine + H2O => (Z)-1-(L-cysteinyglycin-S-yl)-N-hydroxy-2-phenylethan-1-imine + L-glutamate (EC 3.4.19.16)
   enzyme: phenylacetohydroximoyl-glutathione gamma-glutamyl peptidase [Arabidopsis thaliana], encoded by GGP1 (At4g30530), GGP3 (At4g30550)
7. (Z)-1-(L-cysteinyglycin-S-yl)-N-hydroxy-2-phenylethan-1-imine + H2O => (Z)-1-(L-cystein-S-yl)-N-hydroxy-2-phenylethan-1-imine + glycine (EC 3.4.13.23)
   no enzyme is linked to this step in the database
8. (Z)-1-(L-cystein-S-yl)-N-hydroxy-2-phenylethan-1-imine + H2O => (Z)-2-phenyl-1-thioacetohydroximate + pyruvate + ammonium + H+ (EC 4.4.1.13)
   enzyme: (Z)-1-(L-cystein-S-yl)-N-hydroxy-2-phenylethan-1-imine C-S lyase [Arabidopsis thaliana], encoded by SUR1 (At2g20610); cofactors: pyridoxal 5'-phosphate
9. (Z)-1-(L-cysteinyglycin-S-yl)-N-hydroxy-2-phenylethan-1-imine + H2O => (Z)-2-phenyl-1-thioacetohydroximate + L-seryl-glycine + H+ (EC 4.4.1.M2)
   enzyme: (Z)-1-(glycylcystein-S-yl)-2-phenyl-acetohydroximate C-S lyase [Arabidopsis thaliana], encoded by SUR1 (At2g20610); cofactors: pyridoxal 5'-phosphate
   follows step 6
10. UDP-α-D-glucose + (Z)-2-phenyl-1-thioacetohydroximate => desulfoglucotropaeolin + UDP (EC 2.4.1.195)
   enzyme: UDP-glucose:phenylacetothiohydroximate glucosyltransferase [Brassica napus], encoded by AF304430 (Q947K4); inhibited by Zn2+, Cu2+, Co2+
   enzyme: UDP-glucose: phenylacetothiohydroximate S-glucosyltransferase [Arabidopsis thaliana], encoded by UGT74B1 (At1g24100)
   follows step 8
11. 3'-phosphoadenylyl-sulfate + desulfoglucotropaeolin => adenosine 3',5'-bisphosphate + glucotropaeolin + H+ (EC 2.8.2.24)
   enzyme: benzyl-desulfoglucosinolate sulfotransferase [Arabidopsis thaliana], encoded by SOT16 (At1g74100)

Genes (9): CYP79A2, CYP79D16, CYP83B1, GGP1, GGP3, SUR1, AF304430, UGT74B1, SOT16

This is the pathway glucosinolate biosynthesis from phenylalanine

Identifier: PWY-2821
Pathway class: Glucosinolate Biosynthesis
Expected taxonomic range: Brassicales
